Reaction: L-kynurenine:glyoxylote aminotransferase (cyclizing)
KEGG reaction R01957

[Equation]
L-Kynurenine + Glyoxylate <=> 4-(2-Aminophenyl)-2,4-dioxobutanoate + Glycine

[Compounds]
  Glycine (C00037, C2H5NO2)
  Glyoxylate (C00048, C2H2O3)
  L-Kynurenine (C00328, C10H12N2O3)
  4-(2-Aminophenyl)-2,4-dioxobutanoate (C01252, C10H9NO4)

[Substrate-product pairs]
  L-Kynurenine / 4-(2-Aminophenyl)-2,4-dioxobutanoate (RC00006)
  Glycine / Glyoxylate (RC00018)

[Enzymes]
  kynurenine---glyoxylate transaminase (EC 2.6.1.63)

[Comment]
  the first step of two-step reaction (see R12692, R01957+R03445)

[Cross-references]
  RHEA: 19252
